Text mining of the figure suggests these Homo sapiens genes: EGFR, UBR5, XIAP, TCF7, HIPK2, LEF1
Text mining of the figure suggests these Mus musculus genes: Egfr, Ubr5, Xiap, Tcf7, Hipk2, Lef1, Esp1

Caption: Some Post-Translational Modifications modulating the transcriptional activities of TCF7l1 and Gro/TLE. Post-translational modifications (PTM) including phosphorylation and/or ubiquitination of (A) T-cell factor-like-1 (TCF7l1) and (B) Groucho/Transducin-like enhancer of split (Gro/TLE) influence positively, or negatively, the transcriptional output of TCF7l1/Gro complex. (A) (a) TCF7l1 bound on W-CRM with co-repressors normally limits transcription. (b) The Homeodomain-Interacting Protein Kinase-2 (HIPK2) acts as a positive or negative regulator of Wnt target genes’ expression. Phosphorylation of TCF7l1 by HIPK2 decreases TCF7l1 affinity to target genes’ promoter and enables transcription through the β-catenin/T-Cell Factor-7 (β-cat/TCF7) complex. (c) Conversely, phosphorylation of the transcriptional activators Lymphoid Enhancer Factor-1 (LEF1) and TCF7l2 abolishes their binding to the promoter and blocks gene transcription. (B) (a) Gro/TLE together with DNA binding Co-repressor normally limits RNA Pol II mediated transcription. (b) The Receptor Tyrosine Kinase (RTK) phosphorylates Gro/TLE through the Mitogen-Activated Protein Kinase (MAPK) pathway, resulting in a decrease of Gro/TLE repressive activity. Gro/TLE mediates crosstalk between Notch and MAPK signaling pathways. Notch signaling activation leads to the expression of the Enhancer of split E(spl), which is a major transcriptional repressor of Notch target genes. E(spl) complexes with Gro/TLE to block target genes’ expression, including proneural genes. Phosphorylation of Gro/TLE by the MAPK pathway inhibits its function as a repressor. (c) When Wnt signaling is activated, the E3 ubiquitin ligase (UBR5) polyubiquitinates Gro/TLE in flies. Similarly, in vertebrate, the X-linked Inhibitor of Apoptosis (XIAP) is recruited to the transcriptional complex containing TCF7l1 and Gro/TLE, and monoubiquitinates Gro/TLE. Mono/polyubiquitination of Gro/TLE enables its degradation by the proteasome and blocks its re-association to TCF7l1, allowing the recruitment of the transcriptional co-activator β-cat to the activating TCF/LEF, and further expression of Wnt target genes. W-CRM, Wnt-Cis regulatory motif; EGFR, Epidermal Growth Factor Receptor.
Paper: T-Cell Factors as Transcriptional Inhibitors: Activities and Regulations in Vertebrate Head Development. Johnny Bou-Rouphael, et al. Front Cell Dev Biol. 2021;9:784998. PMC8651982, F5
Pathway figure: T-Cell Factors as Transcriptional Inhibitors: Activities and Regulations in Vertebrate Head Development
